ABCA4 (Homo sapiens): relations recorded in Comparative Toxicogenomics Database
This database curates links between chemicals and genes. Its gene-to-gene pairs are inferred by rule, often only because both genes are linked to the same chemical, so the cited papers may not show a direct effect.

ABCA4 has its state changed by AQP7 [PMID 11972053, 32406909]; AQP9 [PMID 11972053, 19341753, 32406909]; AS3MT [PMID 28537708, 32406909]; CTSL [PMID 23968587, 32406909]; GSTO1 [PMID 16930657, 32406909]; PNP [PMID 12928150, 19248796, 32406909]; SLCO1B1 [PMID 16479312, 32406909].
ABCA4 is affected by CGP 52608 [PMID 28238834]; Docetaxel [PMID 19944135]; Vincristine [PMID 19944135]; aflatoxin B1 [PMID 30157460, 32234424]; arsenite(3-) [PMID 32406909]; benzo[a]pyrene [PMID 27901495, 30157460, 32234424, 34015484]; bisphenol A [PMID 31601247]; bisphenol F [PMID 31601247]; copper(II) sulfate [PMID 19549813]; entinostat [PMID 27188386]; fulvestrant [PMID 31601247]; propanal [PMID 26079696]; sodium arsenite [PMID 29301061]; zoledronic acid [PMID 20977926, 24714768].
ABCA4 is in a complex with G3BP1; RORA.